Ppapdc1b, phosphatidic acid phosphatase type 2 domain containing 1B (Mus musculus)
============================================================

Lipid-related gene in the LIPID MAPS Proteome Database (LMP005674). Gene ID 71910. UniProt Q3UMZ3, Q6P6K4.

Synonyms: 1810019D05Rik; 2310022A04Rik; AW045471; Ppapdc1
Map Location: 8 A3 8
Catalytic Activity: A 1,2-diacylglycerol 3-phosphate + H(2)O = a 1,2-diacyl-sn-glycerol + phosphate.
Function: Displays magnesium-independent phosphatidate phosphatase activity in vitro. Catalyzes the conversion of phosphatidic acid to diacylglycerol (By similarity). {ECO:0000250}.
Similarity: Belongs to the PA-phosphatase related phosphoesterase family. {ECO:0000305}.
Subcellular Location: Membrane {ECO:0000305}; Multi-pass membrane protein {ECO:0000305}.
GO function: phosphatidate phosphatase activity (ISS)
GO process: phospholipid dephosphorylation (ISS)
GO component: integral component of membrane (IEA)
Domains: Phosphatidate phosphatase PPAPDC1A/PPAPDC1B; Phosphatidic acid phosphatase type 2/haloperoxidase